RHEA:51408: 1,2-dihexadecanoyl-sn-glycero-3-phospho-(N-hexadecanoyl)-ethanolamine + H2O = N-hexadecanoylethanolamine + 1,2-dihexadecanoyl-sn-glycero-3-phosphate + H(+)

Participants:
- 1,2-dihexadecanoyl-sn-glycero-3-phospho-(N-hexadecanoyl)-ethanolamine [N-hexadecanoyl-1,2-dihexadecanoyl-sn-glycero-3-phosphoethanolamine(1−)]: CHEBI:134072; formula C53H103NO9P, charge -1; SMILES CCCCCCCCCCCCCCCC(=O)NCCOP(=O)([O-])OC[C@@H](COC(=O)CCCCCCCCCCCCCCC)OC(=O)CCCCCCCCCCCCCCC
- H2O [water]: CHEBI:15377; formula H2O, charge 0; SMILES O
- N-hexadecanoylethanolamine [palmitoyl ethanolamide]: CHEBI:71464; formula C18H37NO2, charge 0; SMILES CCCCCCCCCCCCCCCC(=O)NCCO
- 1,2-dihexadecanoyl-sn-glycero-3-phosphate [1,2-dihexadecanoyl-sn-glycerol-3-phosphate(2−)]: CHEBI:72859; formula C35H67O8P, charge -2; SMILES CCCCCCCCCCCCCCCC(=O)OC[C@H](COP(=O)([O-])[O-])OC(=O)CCCCCCCCCCCCCCC
- H(+) [hydron]: CHEBI:15378; formula H, charge 1; SMILES [H+]
Reaction SMILES (left to right): CCCCCCCCCCCCCCCC(=O)NCCOP(=O)([O-])OC[C@@H](COC(=O)CCCCCCCCCCCCCCC)OC(=O)CCCCCCCCCCCCCCC.[H]O[H]>>CCCCCCCCCCCCCCCC(=O)OC[C@H](COP(=O)([O-])[O-])OC(=O)CCCCCCCCCCCCCCC.CCCCCCCCCCCCCCCC(=O)NCCO.[H+]
Status: approved, chemically balanced.

Enzymes curated in Swiss-Prot (2 proteins, 1 organisms):
- Caenorhabditis elegans: nape-1, N-acyl-phosphatidylethanolamine-hydrolyzing phospholipase D 1 (Q965X7; physiological direction left-to-right; experimental; PMID:25423491); nape-2, N-acyl-phosphatidylethanolamine-hydrolyzing phospholipase D 2 (Q965X9; physiological direction left-to-right; experimental; PMID:25423491)

Literature: PMID:25423491, PMID:40409473
